Ortholog: two-component system, OmpR family, lantibiotic biosynthesis sensor histidine kinase NisK/SpaK
KEGG ortholog K20487
Symbol: nisK, spaK
EC: 2.7.13.3

Pathways:
* Two-component system (map02020)
* Quorum sensing (map02024)

Functional classification:
* KEGG Orthology (KO) > Brite Hierarchies > Protein families: metabolism > Protein kinases
* KEGG Orthology (KO) > Brite Hierarchies > Protein families: signaling and cellular processes > Two-component system
* Enzymes > 2. Transferases > 2.7  Transferring phosphorus-containing groups > 2.7.13  Protein-histidine kinases > 2.7.13.3  histidine kinase
* Protein kinases > Histidine kinases > OmpR family
* Two-component system > OmpR family > NisK-NisR (lantibiotic biosynthesis)

Cross-references:
* COG: COG0642
* GO: 0000155

References:
* Engelke G et al. Regulation of nisin biosynthesis and immunity in Lactococcus lactis 6F3. Appl Environ Microbiol 60:814-25 (1994) PMID:8161176
